# The P-type ATPase (P-ATPase) Superfamily (TC 3.A.3) (part 5 of 6)

Transporter Classification Database family. Class 3: Primary Active Transporters; subclass 3.A: P-P-bond-hydrolysis-driven transporters. Superfamily: P-type ATPase (P-ATPase) Superfamily. 266 transport systems.

3.A.3.8.4  Inwardly directed phospholipid and lysophospholipid (phosphatidylcholine, phosphatidyl serine and lysophosphoethanolamine) flippase, Dnf1 or ATP11C (functions with the β-subunit, Lem3 or CDC50A (TC# 8.A.27.1.5) (Elvington et al., 2005; Pomorski et al., 2003; Riekhof and Voelker, 2006; Riekhof et al., 2007) Also transports the anti-neoplastic and anti-parasitic ether lipid substrates related to edelfosine (Riekhof and Voelker, 2009) (not required for phosphotidyl serine inwardly directed flipping (Stevens et al. 2008)). Transports diacyl phospholipids in preference to lyso (monoacyl) phospholipids (Baldridge et al. 2013). A conserved asparagine (N220) in the first transmembrane segment specifies glycerophospholipid binding and transport, but specific substitutions at this site allow transport of sphingomyelin (Roland and Graham 2016). It transports glycosphingolipids (Roland et al. 2019). Nakanishi et al. 2020 presented the crystal structures of a human plasma membrane flippase, the ATP11C-CDC50A complex, in a stabilized E2P conformation. The structure revealed a deep longitudinal crevice along transmembrane helices continuing from the cell surface to the phospholipid occlusion site in the middle of the membrane. The extension of the crevice on the exoplasmic side was open, and the complex was therefore in an outward-open E2P state, similar to a cryo-EM structure of the yeast flippase Drs2p-Cdc50p complex. Phosphatidylserines were in the crevice and in its extension to the extracellular side. One was close to the phosphatidylserine occlusion site as previously reported for the human ATP8A1-CDC50A complex, and the other in a cavity at the surface of the exoplasmic leaflet of the bilayer. Substitutions in either of the binding sites or along the path between them impaired ATPase and transport activities. Thus, the crevice is the conduit along which phosphatidylserine traverses the membrane (Nakanishi et al. 2020).
Example: Dnf1 of Saccharomyces cerevisiae (P32660) [Yeast]
Substrates: sphingomyelin d18:1, 1,2-diacyl-sn-glycero-3-phosphocholine(1+), phosphatidyl-L-serine, monoacylglycerol phosphate, phospholipid, glycosphingolipid
Protein: DNF1 (P32660) - Phospholipid-transporting ATPase DNF1 - Saccharomyces cerevisiae (strain ATCC 204508 / S288c) (Baker's yeast) - 10 TMS - Membrane / Multi-pass membrane protein
PMIDs: 9169868, 16847258, 17330950, 17287358, 17563356, 18407956
Pfam: PF00122

3.A.3.8.5  Inwardly directed phosphatidylcholine, phosphatidyl serine, and lysophosphoethanolamine flippase, Dnf2 (functions with the β-subunit, Lem3) (Elvington et al., 2005; Pomorski et al., 2003; Riekhof and Voelker, 2006; Riekhof et al., 2007). This plasma membrane P-type ATPase (ACT4) is a phospholipid flippase that contributes to endocytosis, protein transport and all polarity (Hua et al., 2002). Transports monoacyl (lyso) phospholipids much better than diacyl phospholipids, but can be mutated to transport diacyl phospholipids (Baldridge et al. 2013). It transports glycosphingolipids (Roland et al. 2019).
Example: Dnf2 of Saccharomyces cerevisiae (Q12675) [Yeast]
Substrates: 1,2-diacyl-sn-glycero-3-phosphocholine(1+), phosphatidyl-L-serine
Protein: DNF2 (Q12675) - Phospholipid-transporting ATPase DNF2 - Saccharomyces cerevisiae (strain ATCC 204508 / S288c) (Baker's yeast) - 10 TMS - Cell membrane / Multi-pass membrane protein
PMIDs: 9169867, 12221123, 15665377, 16847258, 17330950, 18407956
Pfam: PF00122, PF00702

3.A.3.8.6  Golgi phospholipid transporting (flipping) ATPase3 (1213aas; 10TMSs). Involved in growth of roots and shoots. Uses a β-ATPase3 subunit, ALIS1 (TC#8.A.27.4) (Paulsen et al., 2008).PlantsATPase3/ALIS1 of Arabidopsis thaliana (Q9XIE6)
Substrates: phospholipid
Protein: ALA3 (Q9XIE6) - Phospholipid-transporting ATPase 3 - Arabidopsis thaliana (Mouse-ear cress) - 9 TMS - Golgi apparatus membrane / Multi-pass membrane protein
PMIDs: 11130712, 14593172, 18344284
Pfam: PF00122

3.A.3.8.7  The aminophospholipid ATPase1 (ALA1) (mediate chilling tolerance; Gomes et al., 2000). Promotes antiviral silencing (Guo et al. 2017).
Example: ALA1 of Arabidopsis thaliana (P98204) [Plants]
Substrates: aminophospholipid
Protein: ALA1 (P98204) - Phospholipid-transporting ATPase 1 - Arabidopsis thaliana (Mouse-ear cress) - 10 TMS - Membrane / Multi-pass membrane protein
PMIDs: 11148289, 9330910, 19376835
Pfam: PF00122, PF00702, PF08282

3.A.3.8.8  The phosphatidylserine flippase in photoreceptor disc membranes, ATP8A2 (Coleman et al., 2009). The beta-subunit, CDC50A (TC#8.A.27.1.5), allows the stable expression, assembly, subcellular localization, and lipid transport activity of ATP8A2 (Coleman and Molday, 2011). Missennse mutations in ATP8A2 are associated with cerebellar atrophy and guadrupedal locomotion (Emre Onat et al. 2012). Asparagine-905 of the mammalian phospholipid flippase ATP8A2 is essential for lipid substrate-induced activation of ATP8A2 dephosphorylation (Mikkelsen et al. 2019). Phosphatidylserine flipping by the P4-ATPase, ATP8A2, is electrogenic (Tadini-Buoninsegni et al. 2019). Translocation of the lipid substrate toward the cytoplasmic bilayer leaflet is comparable to unzipping a zipper of salt bridges/hydrogen bonds (Mogensen et al. 2023).
Example: ATP8A2 of Mus musculus (P98200) [Animals]
Substrates: phosphatidyl-L-serine
Protein: Atp8a2 (P98200) - Phospholipid-transporting ATPase IB - Mus musculus (Mouse) - 7 TMS - Membrane / Multi-pass membrane protein
PMIDs: 11015572, 15489334, 17114649
Pfam: PF00122

3.A.3.8.9  The phospholipid flipping ATPase (contributes to vesicle biogenesis in the secretory and endocytic pathways). Forms heteromeric complexes with ALIS Cdc50-like β-subunits (ALIS1 = Q9LTW0; TC#8.A.27.1.4) promoting functionality (López-Marqués et al., 2010). The beta-subunit, CDC50A, allows the stable expression, assembly, subcellular localization, and lipid transport activity of the P4-ATPase ATP8A2 (Coleman and Molday, 2011). Promotes antiviral silencing (Guo et al. 2017).
Example: Ala2 of Arabidopsis thaliana (P98205) [Plants]
Substrates: phospholipid
Protein: ALA2 (P98205) - Phospholipid-transporting ATPase 2 - Arabidopsis thaliana (Mouse-ear cress) - 7 TMS - Membrane / Multi-pass membrane protein
PMIDs: 9330910, 14593172, 19245862
Pfam: PF00122, PF00702

3.A.3.8.10  Lipid flippase, Apt1 (involved in stress tolerance and virulence). Deletion of Apt1 causes (1) altered actin distribution, (2) increased sensitivity to stress conditions (oxidative and nitrosative stress) and to trafficking inhibitors, such as brefeldin A and monensin, a reduction in exported acid phosphatase activity, and (3) hypersensitivity to the antifungal drugs amphotericin B, fluconazole, and cinnamycin (Hu and Kronstad, 2010).
Example: Apt1 of Cryptococcus neoformans (Q5KP96) [Yeast]
Substrates: lipid
Protein: CNA03720 (Q5KP96) - Calcium transporting ATPase, putative - cryptococcus neoformans - 10 TMS - Endosome membrane / Multi-pass membrane protein
PMIDs: 15653466
Pfam: PF00122, PF00702

3.A.3.8.11  Phospholipid (e.g., cardiolipin) transporter, Atp8b1 or ATP881 which functions with CDC50A (see TC# 8.A.27.1.5). The structural basis of a broad lipid specificity of ATP8B1 has been determined (Dieudonné et al. 2023). Phosphatidylinositol and cardiolipin are transport substrates. A critical role of the sn-2 ester bond of glycerophospholipids is important (Dieudonné et al. 2023). A mutant version is associated with severe pneumonia in humans and mice. It binds and internalizes cardiolipin and other phospholipids from extracellular fluid via a basic residue-enriched motif. Administration of a peptide encompassing the cardiolipin binding motif of the Atp8b1 gene product in mice lessens bacterium-induced lung injury and improves survival (Ray et al., 2010). Mutations have been identified that give rise to progressive familial intrahepatic cholestasis (Stone et al. 2012). This lipid flippase forms a heterodimer with CDC50A/Transmembrane protein 30A (TC# 8.A.27.1.5) and is essential for surface expressioin of the apical Na+-bile acid transporter, Slc10A2/ASBT (TC#2.A.28.1.2) (van der Mark et al. 2014; Schlosser et al. 2023).
Example: Atp8b1 of Homo sapiens (O43520) [Animals]
Substrates: phospholipid, cardiolipin
Protein: ATP8B1 (O43520) - Phospholipid-transporting ATPase IC - Homo sapiens (Human) - 7 TMS - Cell membrane / Multi-pass membrane protein

3.A.3.8.12  Probable phospholipid-transporting ATPase IF (EC 3.6.3.1) (ATPase IR) (ATPase class VI type 11B). Among the ATP10 and ATP11 proteins of P4-ATPases, ATP10A, ATP10D, ATP11A, and ATP11C localize to the plasma membrane, while ATP10B and ATP11B localize to late endosomes and early/recycling endosomes, respectively. The N- or C-terminal cytoplasmic regions of P4-ATPases determine their cellular localization (Okamoto et al. 2020).
Example: ATP11B of Homo sapiens [Animals]
Substrates: phospholipid
Protein: ATP11B (Q9Y2G3) - Phospholipid-transporting ATPase IF - Homo sapiens (Human) - 9 TMS - Recycling endosome membrane / Multi-pass membrane protein
PMIDs: 11015572, 16641997, 15489334, 11790799, 10231032, 17974005, 19690332, 21914794
Pfam: PF00122, PF00702

3.A.3.8.13  P4 phospholipid (phosphatidyl serine)-transporting ATPase 8A1 (EC 3.6.3.1) (ATPase class I type 8A member 1) (Chromaffin granule ATPase II). Also found in the liver canicular membrane (Chaubey et al. 2016). The 3-D strcutures of 6 distinct intermediates (2.6 - 3.3 Å resolution) of the complex of this protein with CDC50A (TC# 8.A.27.1.5) have been solved, revealing the transport cycle for lipid flipping (Hiraizumi et al. 2019). ATP-dependent phosphorylation induces a large rotational movement of the actuator domain around the phosphorylation site in the phosphorylation domain, accompanied by lateral shifts of the first and second TMSs, thereby allowing phosphatidylserine binding. The phospholipid head group passes through the hydrophilic cleft, while the acyl chain is exposed toward the lipid environment (Hiraizumi et al. 2019). The phospholipid binds to ATP8A1-CDC50 at an early stage when ATP8A1-CDC50 changes from E2P to E2Pi-PL state (Zhang et al. 2023). TMEM30A is an essential subunit of P4-ATPase phospholipid flippases (Li et al. 2023). Distinct domains in Ndc1 mediate its interaction with the Nup84 complex and the nuclear membrane (Amm et al. 2023). Ndc1 functions in NPC assembly at the fused inner and outer nuclear membranes. A direct interaction of Ndc1's transmembrane domain with Nup120 and Nup133, members of the pore membrane coating Y-complex. An amphipathic helix in Ndc1's C-terminal domain binds highly curved liposomes. Ndc1's amphipathic motif functionally interacts with related motifs in the C-terminus of the nucleoporins Nup53 and Nup59, important for pore membrane binding and interconnecting NPC modules. The essential function of Ndc1 can be suppressed by deleting the amphipathic helix from Nup53 (Amm et al. 2023). It is a possible drug target for pheochromocytomas and paragangliomas (PPGLs), rare neuroendocrine tumors (Vit et al. 2023).
Example: ATP8A1 of Homo sapiens [Animals]
Substrates: phospholipid
Protein: ATP8A1 (Q9Y2Q0) - Phospholipid-transporting ATPase IA - Homo sapiens (Human) - 7 TMS - Cytoplasmic vesicle / Multi-pass membrane protein
Structures: 6K7G, 6K7H, 6K7I, 6K7J, 6K7K, 6K7L, 6K7M, 6K7N
PMIDs: 10198212, 15815621, 15489334, 18088087, 21914794
Pfam: PF00122

3.A.3.8.14  ATP11C (ATPIG, ATPIQ) aminophospholipid (phosphatidyl serine and phosphatidyl ethanolamine, but not phosphatidyl choline) flippase of 1132 aas and 10 TMSs. It is dependent on CDC50A (1232 aas and 9 TMSs, Anoctamin-8, Ano8; TC#1.A.17.1.30), for proper localization to the plasma membrane, and possibly also for activity (Segawa et al. 2014). Present in liver basolateral membranes (Chaubey et al. 2016). It is the only phospholipid flipping ATPase in the human red blood cell (Liou et al. 2019). In the cell membrane of erythrocytes, it is required to maintain phosphatidylserine (PS) in the inner leaflet preventing its exposure on the surface. This asymmetric distribution is critical for the survival of erythrocytes in circulation since externalized PS is a phagocytic signal for splenic macrophages (Arashiki et al. 2016). Phospholipid translocation seems also to be implicated in vesicle formation and in the uptake of lipid signaling molecules, and is required for B cell differentiation past the pro-B cell stage It seems to mediate PS flipping in pro-B cells and may be involved in the transport of cholestatic bile acids. Caspase-dependent inactivation of ATP11C is essential for an apoptotic "eat me" signal, phosphatidylserine exposure, which prompts phagocytes to engulf cells. Nakanishi et al. 2020 presented six cryo-EM structures of ATP11C at 3.0-4.0 A resolution in five different states of the transport cycle. A structural comparison revealed phosphorylation-driven domain movements coupled with phospholipid binding. Three structures of phospholipid-bound states visualize phospholipid translocation accompanied by the rearrangement of transmembrane helices and an unwound portion at the occlusion site. They thus detail the basis for head group recognition and the locality of the protein-bound acyl chains in transmembrane grooves. Invariant Lys880 and the surrounding hydrogen-bond network serve as a pivot point for helix bending and precise P domain inclination, which is crucial for dephosphorylation. The structures detail key features of phospholipid translocation by ATP11C; a common basic mechanism for flippases is emerging (Nakanishi et al. 2020). Defects of RBC lipidic composition arise due to four cases of flippase deficiency due to ATP11C mutations (Fermo et al. 2025). Eggplant (Solanum spp.) fruits dietary polyphenols upregulate the expression of a glucose transporter protein in the palmitate-induced diabetic cell line C2C12 (Nwanna et al. 2025).
Example: ATP11C of Homo sapiens [Animals]
Substrates: aminophospholipid
Protein: ATP11C (Q8NB49) - Phospholipid-transporting ATPase IG - Homo sapiens (Human) - 10 TMS - Cell membrane / Multi-pass membrane protein
Structures: 6LKN

3.A.3.8.15  Phospholipid transporting ATPase, Tat1 of 1139 aas. Transports phosphatidylserine from the outer to the inner leaflet of the plasma membrane, thereby maintaining the enrichment of this phospholipid in the inner leaflet. Ectopic exposure of phosphatidylserine on the cell surface may result in removal of living cells by neighboring phagocytes in an apoptotic process (Darland-Ransom et al. 2008). Tat1 regulates lysosome biogenesis and endocytosis as well as yolk uptake in oocytes. It is required at multiple steps of the endolysosomal pathway, at least in part by ensuring proper trafficking of cell-specific effector proteins (Ruaud et al. 2009). TAT-1 and its chaperone, the Cdc50 family protein CHAT-1, maintain membrane phosphatidylserine (PS) asymmetry, which is required for membrane tubulation during endocytic sorting and recycling. Loss of tat-1 and chat-1 disrupts endocytic sorting, leading to defects in both cargo recycling and degradation. Chen et al. 2019 identified the C. elegans aspartyl aminopeptidase DNPP-1, loss of which suppresses the sorting and recycling defects in tat-1 mutants without reversing the PS asymmetry defect.
Example: Tat1 of Caenorhabditis elegans
Substrates: phosphatidyl-L-serine, phospholipid
Protein: tat-1 (Q9U280) - Phospholipid-transporting ATPase tat-1 - Caenorhabditis elegans - 7 TMS - Cell membrane / Multi-pass membrane protein

3.A.3.8.16  ATP9A lipid flippase of 1047 aas and 10 TMSs. It is present in the liver canicular membrane (Chaubey et al. 2016). Among mammalian P4-ATPase flippases, only ATP9A and ATP9B do not require the auxiliary subunit CDC50 protein. While its yeast homologue, Neo1, is essential for cell survival, little is known about mammalian ATP9A. Cryo-EM structures of human monomeric ATP9A were otained at a resolution reaching to 2.2Å, in the outward-facing E2P state (Abe et al. 2025). Two distinguishable conformations were obtained from a single sample, one with its outward gate open, and the other in its closed form. Unlike canonical gating observed for most P-type ATPases, which is driven by the movement of transmembrane (TM) helices 1 and 2 linked to the A domain, outward gating in ATP9A is achieved by the movement of TMSs 6-10, likely initiated by the unwinding of TMS 6. As a result, the volume of the phospholipid binding cavity in the open state surpasses that of other flippases, which could allow binding of phospholipids with larger hydrophilic head groups than that of phosphatidylserine. ATP9A shows an ATPase activity that is increased by the addition of certain phospholipids. This provide mechanistic rationales for ATP9A gating, achieved by the rearrangement of the second half of the TM helices. Since TMS4 - TMS10 is anchored by the CDC50 protein subunit in other flippases, the outward gating mechanism is unique to P4B-type flippases which function as a monomer (Abe et al. 2025).
Example: ATP9A of Homo sapiens
Substrates: lipid
Protein: ATP9A (O75110) - Probable phospholipid-transporting ATPase IIA - Homo sapiens (Human) - 9 TMS - Early endosome membrane / Multi-pass membrane protein

3.A.3.8.17  Intracellular phospholipid flippase ATP11A (Chaubey et al. 2016). Catalytic component of a P4-ATPase flippase complex which catalyzes the hydrolysis of ATP coupled to the transport of aminophospholipids from the outer to the inner leaflet and ensures the maintenance of asymmetric distribution of phospholipids. Phospholipid translocation seems also to be implicated in vesicle formation and in uptake of lipid signaling molecules. May be involved in the uptake of farnesyltransferase inhibitory drugs, such as lonafarnib (Zhang et al. 2005). A sublethal ATP11A mutation is associated with neurological deterioration due to aberrant phosphatidylcholine flipping in plasma membranes (Segawa et al. 2021).
Example: ATP11A of Homo sapiens
Protein: ATP11A (P98196) - Phospholipid-transporting ATPase IH - Homo sapiens (Human) - 10 TMS - Cell membrane / Multi-pass membrane protein

3.A.3.8.18  The essential endosomal Neo1 phospholipid flipping ATPase of 1151 aas. Neo1 plays an essential role in establishing phosphatidyl serine (PS) and phosphatidyl ethanolamine (PE) plasma membrane asymmetry in budding yeast (Takar et al. 2016). A common mechanism for substrate recognition in widely divergent P4-ATPases including Neo1 has been proposed (Huang et al. 2019). It has been expressed in Pichia pastoris for structural studies by cryo-EM (Kalavacherla et al. 2023).
Example: Neo1 of Saccharomyces cerevisiae
Substrates: phosphatidyl-L-serine(1-), phosphatidylethanolamine, phospholipid
Protein: NEO1 (P40527) - Phospholipid-transporting ATPase NEO1 - Saccharomyces cerevisiae (strain ATCC 204508 / S288c) (Baker's yeast) - 7 TMS - Endosome membrane / Multi-pass membrane protein

3.A.3.8.19  The Leishmania miltefosine transporter (LMT) is a plasma membrane P4-ATPase that catalyses translocation into the parasite of the leishmanicidal drug, miltefosine as well as phosphatidylcholine and phosphatidylethanolamine analogues. Five highly-conserved amino acids in the cytosolic N-terminal tail (Asn58, Ile60, Lys64, Tyr65 and Phe70) and two (Pro72 and Phe79) in the first TMS were examined, and several of these were important for activity (Perandrés-López et al. 2018). The beta subunit of this system has TC# 8.A.27.1.3.
Example: LMT of Leishmania amazonensis
Substrates: miltefosine, 1,2-diacyl-sn-glycero-3-phosphocholine(1+), phosphatidylethanolamine
Protein: AHM92900.1 - miltefosine transporter - Leishmania amazonensis - 9 TMS

3.A.3.8.20  Plasma membrane phospholipid flippase of 1656 aas, Dnf3-Crf1. Dnf3 flips phospholipids from the outer leaflet of the membrane to the inner leaflet (Sartorel et al. 2015). Crf1, a non-catalytic subunit, regulates the activity of Dnf3. It is listed under TC# 8.A.27.1.7.
Example: Dnf3/Crf1 of Saccharomyces cerevisiae
Substrates: phospholipid
Protein: DNF3 (Q12674) - Probable phospholipid-transporting ATPase DNF3 - Saccharomyces cerevisiae (strain ATCC 204508 / S288c) (Baker's yeast) - 7 TMS - Golgi apparatus / Multi-pass membrane protein

3.A.3.8.21  Putative lipid-flipping magnesium-transporting ATPase of 922 aas and 10 TMSs (Greiner et al. 2018).
Example: ATPase of Klosneuvirus KNV1
Protein: ARF11485 - ARF11485.1 magnesium-transporting ATPase - Klosneuvirus KNV1 - 11 TMS

3.A.3.8.22  Probable phospholipid-transporting P-type ATPase of 903 aas and 10 TMSs.
Example: ATPase of soda lake Tupanvirus
Substrates: phospholipid
Protein: AUL77738.1 - phospholipid-transporting P-type ATPase - Tupanvirus soda lake - 12 TMS

3.A.3.8.23  Possible lipid flipping P-type ATPase of 809 aas and 7 putative TMSs. It is probably C-terminally truncated.
Example: ATPase of Catovirus CTV1
Protein: ARF08724 - ARF08724.1 soluble P-type ATPase - Catovirus CTV1 - 6 TMS

3.A.3.8.24  Broad range phospholipid-transporting ATPase 10, ALA10, of 1202 aas and 10 TMSs. A structural model of ALA10 reveals a cavity delimited by TMSs 3, 4 and 5 at a similar position as the cation-binding region in related cation transporting P-type ATPases. Docking of a phosphatidylcholine headgroup in silico showed that the cavity can accommodate a phospholipid headgroup, likely leaving the fatty acid tails in contact with the hydrophobic portion of the lipid bilayer. Mutagenesis data supported this interpretation and suggested that two residues in TMS 4 (Y374 and F375) are important for coordination of the phospholipid headgroup (Jensen et al. 2017). These results point to a general mechanism of lipid translocation by P4 ATPases, which closely resembles that of cation-transporting pumps, through coordination of the hydrophilic portion of the substrate in a central membrane cavity.
Protein: ALA10 (Q9LI83) - Phospholipid-transporting ATPase 10 - Arabidopsis thaliana (Mouse-ear cress) - 10 TMS - Cell membrane / Multi-pass membrane protein

3.A.3.8.25  Phospholipid-transporting ATPase VD or Atp10d, of 1426 aas and 10 TMSs. It is expressed in placenta and, to a lesser extent, in the kidney (Flamant et al. 2003). It is the catalytic component of a P4-ATPase flippase complex which catalyzes the hydrolysis of ATP coupled to the transport of aminophospholipids from the outer to the inner leaflet of various membranes and ensures the maintenance of asymmetric distribution of phospholipids. Phospholipid translocation has been implicated in vesicle formation and in the uptake of lipid signaling molecules. ATP10D reduces high-fat diet induced obesity and improves insulin sensitivity (Sigruener et al. 2017). It also transports glycosphingolipids including glucosphinolipids (Roland et al. 2019).
Example: Atp10d of Homo sapiens
Substrates: aminophospholipid, phospholipid, glycosphingolipid
Protein: ATP10D (Q9P241) - Phospholipid-transporting ATPase VD - Homo sapiens (Human) - 13 TMS - Cell membrane / Multi-pass membrane protein

3.A.3.8.26  P-type ATPase of 1499 aas and 10 TMSs, Atp10A, Atp10C, AtpVA, AtpVC. ATP10A transports phosphatidylcholine but not aminophospholipids (Shin and Takatsu 2019). Among the ATP10 and ATP11 proteins of P4-ATPases, ATP10A, ATP10D, ATP11A, and ATP11C localize to the plasma membrane, while ATP10B and ATP11B localize to late endosomes and early/recycling endosomes, respectively. The N- or C-terminal cytoplasmic regions of P4-ATPases determine their cellular localization (Okamoto et al. 2020).
Example: Atp10A of Homo sapiens
Substrates: 1,2-diacyl-sn-glycero-3-phosphocholine(1+)
Protein: ATP10A (O60312) - Phospholipid-transporting ATPase VA - Homo sapiens (Human) - 10 TMS - Cell membrane / Multi-pass membrane protein

3.A.3.8.27  Phospholipid flippase (transporter), ATP2, of 1555 aas
Example: ATP2 of Plasmodium falciparum
Substrates: phospholipid
Protein: ATP2 (Q8I5L4) - Phospholipid-transporting ATPase - Plasmodium falciparum (isolate 3D7) - 9 TMS - Membrane / Multi-pass membrane protein

3.A.3.8.28  Probable phospholipid flippase of 1864 aas, ATP7.
Example: ATP7 of Plasmodium falciparum
Substrates: phospholipid
Protein: ATPase7 (O77368) - P-type ATPase, putative - Plasmodium falciparum (isolate 3D7) - 13 TMS - Membrane / Multi-pass membrane protein

3.A.3.8.29  Phospholipid flippase of 1618 aas
Example: PL flippase of Plasmodium falciparum
Substrates: phospholipid
Protein: PF3D7_1223400 (Q8I5I3) - Phospholipid-transporting ATPase, putative - Plasmodium falciparum (isolate 3D7) - 12 TMS - Membrane / Multi-pass membrane protein

3.A.3.8.30  Aminophospholipid flippase of 2008 aas
Example: PL flippase of Plasmodium falciparum
Substrates: aminophospholipid
Protein: PF3D7_1468600 (Q8IKF1) - Aminophospholipid transporter, putative - Plasmodium falciparum (isolate 3D7) - 5 TMS

3.A.3.8.31  Guanylate cyclase α/β subunit(s) (Wunderlich 2022) with 4226 aas and about 22 TMSs in a possible 2 + 2 + 6 + 6 + 6 TMS arrangement. It has a large phospholipid flippase domain at the N-terminus, a series of at least 3 (partial) repeats, and an atrial natriuretic peptide repcetor domain at the C-terminus. The functionalities of this protein have not been examined.
Example: Guanylate cyclase, α/β of Plasmodium falciparum
Substrates: ATP, phospholipid
Protein: GCalpha (Q8IHY1) - Guanylate cyclase alpha - Plasmodium falciparum (isolate 3D7) - 16 TMS - Cell membrane / Multi-pass membrane protein

3.A.3.9.1  Na+-ATPase (efflux) Fungi and protozoaPmr2ap (ENa1) of Saccharomyces cerevisiae
Substrates: sodium(1+)
Protein: ENA1 (P13587) - Sodium/potassium exporting P-type ATPase 1 - Saccharomyces cerevisiae (strain ATCC 204508 / S288c) (Baker's yeast) - 10 TMS - Cell membrane / Multi-pass membrane protein
PMIDs: 2526682, 7664728, 9169867, 2046655, 2903861, 8612770, 9315618, 14562095, 14562106, 16847258, 17287358
Pfam: PF00689, PF00690, PF00122, PF00702

3.A.3.9.2  K+-ATPase (efflux) Fungi and protozoa Cta3 of Schizosaccharomyces pombe
Substrates: potassium(1+)
Protein: cta3 (P22189) - Sodium/potassium exporting P-type ATPase cta3 - Schizosaccharomyces pombe (strain 972 / ATCC 24843) (Fission yeast) - 10 TMS - Membrane / Multi-pass membrane protein
PMIDs: 2145281, 11859360, 18257517
Pfam: PF00689, PF00690, PF00122, PF00702

3.A.3.9.3  Monovalent alkali cation (Na+ and K+) ATPase (efflux of both cations)Fungi and protozoaENA2 of Debaryomyces occidentalis
Substrates: sodium(1+), potassium(1+)
Protein: ENA2 (O13398) - Sodium/potassium exporting P-type ATPase 2 - Schwanniomyces occidentalis (Yeast) (Debaryomyces occidentalis) - 10 TMS - Membrane / Multi-pass membrane protein
PMIDs: 9430707
Pfam: PF00689, PF00690, PF00122, PF00702

3.A.3.9.4  Na+ ATPase, ENA1 (Watanabe et al., 2002)FungiENA1 of Zygosaccharomyces rouxii (BAA11411)
Substrates: sodium(1+)
Protein: P78981 - ENA1 - Zygosaccharomyces rouxii (Candida mogii) - 10 TMS - Golgi apparatus / Multi-pass membrane protein
Pfam: PF00689, PF00690, PF00122, PF00702

3.A.3.9.5  Plasma membrane K+ or Na+ efflux ATPase (required for growth at pH9, and for Na+ or K+ tolerance above pH8; Benito et al., 2009) (50% identical to 3.A.3.9.3).
Example: Ena1 of Ustilago maydis (B5B9V9) [Fungi]
Substrates: sodium(1+), potassium(1+)
Protein: B5B9V9 - Na+ or K+ P-type ATPase - Ustilago maydis (Smut fungus) - 10 TMS - Cell membrane / Multi-pass membrane protein
Pfam: PF00689, PF00690, PF00122, PF00702

3.A.3.9.6  Endoplasmic reticulum K+ or Na+ efflux ATPase; confers Na+ resistance (Benito et al., 2009) (43% identical to 3.A.3.9.2).
Example: Ena2 of Ustilago maydis (Q4PI59) [Fungi]
Substrates: sodium(1+), potassium(1+)
Protein: Q4PI59 - Na+ or K+ P-type ATPase - Ustilago maydis (Smut fungus) - 10 TMS - Cell membrane / Multi-pass membrane protein
PMIDs: 17080091
Pfam: PF00689, PF00690, PF00122, PF00702

3.A.3.9.7  P-type Ca2+ ATPase of 1041 aas and 12 TMSs. Found to be essential for bloodstream-form Trypanosoma brucei through a genome-wide RNAi screen (Schmidt et al. 2018).
Example: P-type Ca2+ ATPase of Trypanosoma brucei
Substrates: calcium ion
Protein: Tb09.244.2570 (Q38CW7) - Calcium motive P-type ATPase, putative - Trypanosoma brucei brucei (strain 927/4 GUTat10.1) - 10 TMS

3.A.3.9.8  Cation_ATPase_N domain-containing protein of 1084 aas and 10 TMSs in a 2 + 2 + 6 TMS arrangement. This P-type Na+/K+ ATPases essential and nonessential for cellular homeostasis and insect pathogenicity of Beauveria bassiana, respectivelly (Mou et al. 2020). Beauveria bassiana is an insect-pathogenic fungus serving as a main source of fungal insecticides worldwide. ENA1a and ENA2b are involved in both transmembrane and vacuolar activities and are essential for cellular cation homeostasis, insect pathogenicity and multiple stress tolerance in B. bassiana (Mou et al. 2020).
Example: Na+-ATPase of Beauveria bassiana (White muscardine disease fungus) (Tritirachium shiotae)
Substrates: lithium(1+), sodium(1+)
Protein: PQK12956.1 - hypothetical protein BB8028_0003g15710 - Beauveria bassiana - 10 TMS

3.A.3.9.9  ENA1 P-type ATPase of 1121 aas and 10 TMSs in a 2 + 2 + 6 TMS arrangement. It probably exports K+ in exchange for H+ (Aguilella et al. 2023).
Example: ENA1 of
Substrates: potassium(1+), hydron
Protein: ena-1 (Q1K506) - P-type Na(+) transporter - Neurospora crassa (strain ATCC 24698 / 74-OR23-1A / CBS 708.71 / DSM 1257 / FGSC 987) - 10 TMS

3.A.3.10.1  P-type ATPase 13a1 of 1193 aas
Example: ATPase 13a1 of Ricinus communis (Castor bean) [Plants]
Substrates: hydron
Protein: B9RHM6 - Cation-transporting atpase 13a1, putative - Ricinus communis (Castor bean) - 12 TMS

3.A.3.10.2  Zebrafish ATP13A2 (Parkinson''s disease protein) is essential for embryonic survival (Lopes da Fonseca et al. 2013). A missense variant in Australian Cattle Dogs give rise to late onset neuronal ceroid lipofuscinosis (Schmutz et al. 2019).
Example: ATP13A2 of Danio rerio (Q7SXR0) [Fish]
Substrates: cation
Protein: Q7SXR0 - ATPase type 13A - Danio rerio (Zebrafish) - 12 TMS

3.A.3.10.3  The endoplasmic reticular ATPase, Spf1 or Cod1. PIt plays a role in ER Mn2+ homeostasis by pumping Mn2+ into the ER lumen (Cronin et al., 2002; Cohen et al. 2013). Deletion of the gene results in ER stress and lowered Mn2+ in the ER lumen (Cohen et al. 2013). This SPF1-ATPase is a transmembrane helix dislocase, used to remove some mislocated TM proteins from the outer membranes of mitochondria (McKenna et al. 2020). Spf1p exhibits unique structures at its N-terminus, including two putative additional transmembrane domains, and a large insertion connecting the P domain with transmembrane segment M5 (Petrovich et al. 2021). The Spf1p P5A-ATPase "arm-like" domain is not essential for ATP hydrolysis but its deletion impairs autophosphorylation (Grenon et al. 2021). Structures of this dismutase and Msp1 reveal how they remove mislocalized TA proteins from the ER and outer mitochondrial membranes, respectively (Sinning and McDowell 2022). ATP hydrolytic activity of purified Spf1p correlates with micellar lipid fluidity and is dependent on conserved residues in transmembrane helix M1. Free movement of the M1 helix represent an energetic constraint on catalysis, and this constraint is likely lost in the purified preparations, resulting in protein with intrinsic spontaneous ATP hydrolytic activity. Removal of the N-terminal part of the protein apparently removes this activity (Ipsen and Sørensen 2022). Inhibition of P5A-ATPases such as Spf1p could potentiate metal ion-induced ER stress and proteotoxicity (Petrovich et al. 2022).
Example: Spf1 of Saccharomyces cerevisiae (P39986) [Fungi]
Protein: SPF1 (P39986) - Endoplasmic reticulum transmembrane helix translocase - Saccharomyces cerevisiae (strain ATCC 204508 / S288c) (Baker's yeast) - 12 TMS - Endoplasmic reticulum membrane / Multi-pass membrane protein

3.A.3.10.4  P-type ATPase of 1308 aas
Example: ATPase of Babesia equi [Alveolata]
Substrates: cation
Protein: L1LFC7 - p-type ATPase family member protein - Babesia equi - 9 TMS

3.A.3.10.5  P-type ATPase of 1291 aas
Example: ATPase of Cryptosporidium parvum [Alveolata]
Substrates: cation
Protein: cgd7_460 (Q5CYZ4) - P-type ATpase 3 integral membrane protein with signal peptide and 12 or more transmembrane domains possible MgtA, cation tranport ATpase - Cryptosporidium parvum (strain Iowa II) - 11 TMS

3.A.3.10.6  Putative Mn2+-exporting P-type ATPase of 1146 aas.
Example: APase of Encephalitozoon cuniculi (Q8SRH4) [Microsporidia]
Substrates: manganese(2+)
Protein: Q8SRH4 - CATION-TRANSPORTING ATPase aka FUPA11a - Encephalitozoon cuniculi - 10 TMS - Cell membrane / Multi-pass membrane protein
PMIDs: 11719806
Pfam: PF00122, PF00702

3.A.3.10.7  This protein, ATP13A2 or P5A ATPase or ATP13A(1), was orginally designated the functionally uncharacterized P-type ATPase, FUPA13 (Thever and Saier 2009). It is the Parkinson''s disease (PD) gene product, PARK9 (ATP13A2), and its defect gives rise to multiple abnormalities (Dehay et al. 2012). It is similar to the incorrectly assigned manganese exporter in yeast, Ypk1 (TC# 3.A.3.10.8), and may have the same function, but in lysosomes, it is a polyamine (spermine/spermidine) exporter (van Veen et al. 2020). Toxic levels of manganese or abnormal levels of polyamines may cause a syndrome simiilar to PD (Chesi et al. 2012). Manganese homeostasis in the nervous system has been reviewed (Chen et al. 2015). The progression of PD may involve the lysosome and different autophagy pathways (Gan-Or et al. 2015). It exhibits an activity-independent scaffolding role in trafficking/export of intracellular cargo in response to proteotoxic stress (Demirsoy et al. 2017). Mutations cause rare early onset Parkinson's disease (Suleiman et al. 2018). ATP13A2 modulates astrocyte-mediated neuroinflammation via NLRP3 inflammasome activation, thus bringing to light a direct link between astrocyte lysosomes and neuroinflammation in the pathological model of PD (Qiao et al. 2016). ATP13A2 and its close homologs, collectively known as P5B-ATPases, are polyamine transporters in endo-/lysosomes. Cryo-EM structures of human ATP13A2 in five distinct conformational intermediates, which together, represent a near-complete transport cycle of ATP13A2, have been determined. The structural basis of the polyamine specificity was revealed by an endogenous polyamine molecule bound to a narrow, elongated cavity within the transmembrane domain. The structures show an atypical transport path for a water-soluble substrate, in which polyamines may exit within the cytosolic leaflet of the membrane (Sim et al. 2021). Spermine is exported from the lysosome. The transmembrane domain serves as a substrate binding site, and the C-terminal domain is essential for protein stability and may play a regulatory role (Chen et al. 2021). The carcinogenic effects of ATP13A2 in different tumors has been studied (Zheng and Li 2021). High-resolution cryo-EM structures of human ATP13A2 in five distinct conformational intermediates have been determined, which together, represent a near-complete transport cycle of ATP13A2. The structural basis of the polyamine specificity was revealed by an endogenous polyamine molecule bound to a narrow, elongated cavity within the transmembrane domain. The structures show an atypical transport path for a water-soluble substrate, in which polyamines may exit within the cytosolic leaflet of the membrane (Sim et al. 2021). Mutations in ATP13A2 aare associated with mixed neurological presentations and iron toxicity due to nonsense-mediated decay (Kırımtay et al. 2021). The importance of the protein in regulating neuronal integrity has been established, and the structural dynamics and catalytic mechanism have been proposed (Mateeva et al. 2021). It is an ATPase which acts as a lysosomal polyamine exporter with high affinity for spermine, and also stimulates cellular uptake of polyamines and protects against polyamine toxicity (van Veen et al. 2020; Sim and Park 2023). Dysregulation of polyamine homeostasis strongly associates with human diseases. ATP13A2 is mutated in juvenile-onset Parkinson's disease and autosomal recessive spastic paraplegia 78. It is a transporter that balances the polyamine concentration between the lysosome and the cytosol. Single-particle cryo-EM solved high-resolution structures of human ATP13A2 in six intermediate states, including the putative E2 structure for the P5 subfamily of P-type ATPases. These structures comprise a nearly complete conformational cycle spanning the polyamine transport process and capture multiple substrate binding sites distributed along the transmembrane regions, suggesting a potential polyamine transport pathway (Mu et al. 2023).
Example: PARK9 of Homo sapiens [Animals]
Substrates: polyamine macromolecule, spermine
Protein: ATP13A2 (Q9NQ11) - Polyamine-transporting ATPase 13A2 - Homo sapiens (Human) - 11 TMS - Membrane / Multi-pass membrane protein
OMIM: 606693, 610513
PMIDs: 16710414, 15489334, 17974005, 16964263, 17485642, 19015489, 19085912
Pfam: PF00122, PF00702